A biochemical reaction

[Equation]
Geranylgeranyl diphosphate <=> Cycloaraneosene + Diphosphate

[Compounds]
Diphosphate (C00013, H4P2O7)
Geranylgeranyl diphosphate (C00353, C20H36O7P2)
Cycloaraneosene (C21726)

Name of this reaction: geranylgeranyl-diphosphate diphosphate-lyase (cycloaraneosene-forming)
KEGG reaction R11858

[Enzymes]
cycloaraneosene synthase (EC 4.2.3.191)

[Cross-references]
RHEA: 54523
